Class: enzyme

Members:
1. protein kinase C beta: PRKCB (protein kinase C beta)
2. protein kinase C gamma: PRKCG (protein kinase C gamma)

Target family: Alpha subfamily